leucine sarcolysine
Homo sapiens, Comparative Toxicogenomics Database, MeSH C000654

Interactions in context:
- BIRC2 protein results in decreased susceptibility to leucine sarcolysine (PMID 10815900)
